Organism: Homo sapiens

Regulation collected from pathway and interaction resources:
MAPK7 (Mitogen-activated protein kinase 7) acts on [this gene product] [Kinexus; PMID 11254654]
PDK1 ([Pyruvate dehydrogenase (acetyl-transferring)] kinase isozyme 1, mitochondrial) acts on [this gene product] [Kinexus; PMID 12177059]

Intercellular roles and location: intracellular, receptor

Target: SBK3
Identifier: P0C264
Protein name: Uncharacterized serine/threonine-protein kinase SBK3